# Acidic phospholipase A2 CM-II (UniProt P00596, HMDBP12432); also called CM 2, svPLA2, Acidic phospholipase A2 1, NnkPLA-I, Phosphatidylcholine 2-acylhydrolase

Organism: Naja kaouthia
EC: 3.1.1.4
Specific function: PLA2 catalyzes the calcium-dependent hydrolysis of the 2-acyl groups in 3-sn-phosphoglycerides (Probable). Is able to suppress the acetylcholine (ACh)-evoked current mediated by alpha-7-similar nAChRs in L.stagnalis neurons (IC(50)=37 nM) and to compete with alpha-bungarotoxin for binding to muscle- and alpha-7 neuronal nAChR types, as well as to AChBPs (PubMed:25522251). In inhibition of alpha-bungarotoxin binding, this toxin is similarly active against T.californica nAChR (IC(50)=1.2 uM), human alpha-7 nAChR (IC(50)=3.2 uM), and L.stagnalis AChBP (IC(50)=1.0 uM), whereas it is not active against A.californica AChBP (IC(50)>100 uM) (PubMed:25522251).
Domains: Phospholip_A2_1 (PF00068)

## Associated metabolites
alpha-Bungarotoxin

## Gene Ontology
Biological process: phospholipid metabolic process; lipid catabolic process; arachidonic acid secretion
Cellular component: extracellular region
Molecular function: calcium ion binding; phospholipase A2 activity; toxin activity; phospholipase A2 activity (consuming 1,2-dipalmitoylphosphatidylcholine); phospholipase A2 activity consuming 1,2-dioleoylphosphatidylethanolamine)

## References
PMID 25522251, PMID 10669032, PMID 7460933, PMID 19622365